Dihydrocodeine (INN)
KEGG drug D07831
Also called: Remedacen (TN)

## Properties
* Formula: C18H23NO3
* Exact mass: 301.1678
* Mol weight: 301.38

## Efficacy
* Analgesic (narcotic), Antitussive, Opioid receptor agonist

## Targets
* OPRM1

## Pathways of the targets
* Neuroactive ligand-receptor interaction (hsa04080)

## Metabolism
* Enzyme: UGT2B7, UGT2B4; CYP3A4, CYP2D6

## Class
* Neuropsychiatric agent
* DG01564  Opioid receptor agonist
* DG01563  mu-Opioid receptor agonist
* Analgesic
* DG01984  Opioid analgesics
* Metabolizing enzyme substrate
* DG01644  CYP2D6 substrate
* DG01633  CYP3A/CYP3A4 substrate
* DG02913  CYP3A4 substrate
* DG02924  UGT substrate
* DG03189  UGT2B4 substrate
* DG03190  UGT2B7 substrate

## Classification
* Anatomical Therapeutic Chemical (ATC) classification > N NERVOUS SYSTEM > N02 ANALGESICS > N02A OPIOIDS > N02AA Natural opium alkaloids > N02AA08 Dihydrocodeine
* Risk category of Japanese OTC drugs > Designated second-class OTC drugs > Inorganic and organic chemicals > Dihydrocodeine
* Risk category of Japanese OTC drugs > Second-class OTC drugs > Inorganic and organic chemicals > Dihydrocodeine
* Drug groups > Neuropsychiatric agent > DG01564  Opioid receptor agonist > DG01563  mu-Opioid receptor agonist > DG00814  Dihydrocodeine
* Drug groups > Analgesic > DG01984  Opioid analgesics > DG00814  Dihydrocodeine
* Drug groups > Metabolizing enzyme substrate > DG01644  CYP2D6 substrate > DG00814  Dihydrocodeine
* Drug groups > Metabolizing enzyme substrate > DG01633  CYP3A/CYP3A4 substrate > DG02913  CYP3A4 substrate > DG00814  Dihydrocodeine
* Drug groups > Metabolizing enzyme substrate > DG02924  UGT substrate > DG03189  UGT2B4 substrate > DG00814  Dihydrocodeine
* Drug groups > Metabolizing enzyme substrate > DG02924  UGT substrate > DG03190  UGT2B7 substrate > DG00814  Dihydrocodeine
* Target-based classification of drugs > G Protein-coupled receptors > Rhodopsin family > Opioid > OPRM1
* Drug metabolizing enzymes and transporters [br08309.html] > Drug metabolizing enzymes
* Narcotics and psychotropics in Japan [br08308.html] > Narcotics by Control Act Article 2 Table 1 (76 substances)

## Comment
* Opium alkaloid
* ATC code: N02AA08
* Chemical structure group: DG00814
* Product (DG00814): D01481<JP>

## Cross-references
* CAS: 125-28-0
* PubChem: 96024528
* LigandBox: D07831
* J-GLOBAL: J5.368F
